Organism: Saccharomyces cerevisiae S288C
Assembly: Heterotetradecamer

Components:
- magnesium(2+) (CHEBI:18420), 1 copy
- zinc(2+) (CHEBI:29105), 2 copies
- RPC40 (DNA-directed RNA polymerases I and III subunit RPAC1, UniProt P07703), 1 copy
- RPA190 (DNA-directed RNA polymerase I subunit RPA190, UniProt P10964), 1 copy
- RPB5 (DNA-directed RNA polymerases I, II, and III subunit RPABC1, UniProt P20434), 1 copy
- RPO26 (DNA-directed RNA polymerases I, II, and III subunit RPABC2, UniProt P20435), 1 copy
- RPB8 (DNA-directed RNA polymerases I, II, and III subunit RPABC3, UniProt P20436), 1 copy
- RPA135 (DNA-directed RNA polymerase I subunit RPA135, UniProt P22138), 1 copy
- RPB10 (DNA-directed RNA polymerases I, II, and III subunit RPABC5, UniProt P22139), 1 copy
- RPC19 (DNA-directed RNA polymerases I and III subunit RPAC2, UniProt P28000), 1 copy
- RPA12 (DNA-directed RNA polymerase I subunit RPA12, UniProt P32529), 1 copy
- RPC10 (DNA-directed RNA polymerases I, II, and III subunit RPABC4, UniProt P40422), 1 copy
- RPA43 (DNA-directed RNA polymerase I subunit RPA43, UniProt P46669), 1 copy
- RPA34 (DNA-directed RNA polymerase I subunit RPA34, UniProt P47006), 1 copy
- RPA14 (DNA-directed RNA polymerase I subunit RPA14, UniProt P50106), 1 copy
- RPA49 (DNA-directed RNA polymerase I subunit RPA49, UniProt Q01080), 1 copy

EC: 2.7.7.6
Rhea reactions: RHEA:21248
PDB structures: 4ym7, 4C3H, 4c3i, 4C3J, 4c2m, 2rf4
EMDB maps: EMD-1435
Evidence: physical interaction evidence used in manual assertion (ECO:0000353); intact:EBI-1580251
References: PMID 34055890, PMID 24153184

Complex: DNA-directed RNA Polymerase I complex
Complex Portal accession: CPX-1664
Also called: Pol I; RNA polymerase A complex; RNAPI complex

Catalyzes the transcription of ribosomal RNA from a DNA template by acting as a nucleotidyl transferase that polymerizes ribonucleotides at the 3' end of an RNA transcript synthesizing precursors of rRNAs. Forms inactive dimers whereas initiation-competent Pol I is monomeric. Initiation of transcription requires the assembly of the upstream activating factor (UAF, CPX-1101), the core factor (CPX-1836), the TATA binding protein SPT15, and RNAP-I with RRN3 on the upstream element and core promoter. Upon transcription initiation, UAF, RRN3 and CF dissociate from the promoter.

Properties: The polymerase consists of a core element with a central large cleft forming the active center. The clamp element is connected to the core through a set of flexible switches and moves to open and close the cleft. The cleft is surrounded by an upper jaw and a lower jaw. The jaws are thought to grab the incoming DNA template. The fork loop 1 interacts with the RNA-DNA hybrid, possibly stabilizing it. The active-centre cleft is expanded in comparison to Pol II (CPX-2662) and the catalytic residues in the active site at the bottom of the cleft arranged such that the enzyme is trapped in an inactive conformation. A novel protein element, the `expander', exists inside the active-centre cleft, apparently stabilizing the expanded conformation of the enzyme and occluding the template DNA-binding site. Another novel, Pol I-specific protein element, the `connector', invades the active-centre cleft of a neighbouring Pol I enzyme, leading to the formation of a tightly packed Pol I homodimer. The reversible dimer forms in response to environmental stress, such as nutrient deprivation which has been suggested to act as a storage mechanism.. This dimer is predicted to be transcriptionally inactive because the connector and the expander both need to be released from the polymerase to allow promoter DNA loading and RNA production.

Gene Ontology: transcription initiation from RNA polymerase I promoter (GO:0006361); termination of RNA polymerase I transcription (GO:0006363); DNA-directed RNA polymerase I complex (GO:0005736); RNA polymerase I transcription regulatory region sequence-specific DNA binding (GO:0001163); transcription elongation from RNA polymerase I promoter (GO:0006362); transcription of nuclear large rRNA transcript from RNA polymerase I promoter (GO:0042790); nucleus (GO:0005634); rRNA binding (GO:0019843); DNA-directed 5'-3' RNA polymerase activity (GO:0003899)